Organism: Nitrosospira multiformis (strain ATCC 25196 / NCIMB 11849 / C 71)

Sub-pathway: D-glyceraldehyde 3-phosphate and glycerone phosphate from D-glucose
Step 2 of 4: Glucose-6-phosphate isomerase, gene pgi (Nmul_A0469), UniProt Q2YBU4, EC 5.3.1.9
  alpha-D-glucose 6-phosphate = beta-D-fructose 6-phosphate [RHEA:11816]
  Location: Cytoplasm
  Evidence for the pathway: by sequence model

Sub-pathway: pyruvate from D-glyceraldehyde 3-phosphate
Step 2 of 5: Phosphoglycerate kinase, gene pgk (Nmul_A0386), UniProt Q2YC27, EC 2.7.2.3
  (2R)-3-phosphoglycerate + ATP = (2R)-3-phospho-glyceroyl phosphate + ADP [RHEA:14801]
  Location: Cytoplasm
  Evidence for the pathway: by sequence model
Step 3 of 5: 2,3-bisphosphoglycerate-dependent phosphoglycerate mutase 1, gene gpmA1 (Nmul_A0422), UniProt Q2YBZ1, EC 5.4.2.11
  (2R)-2-phosphoglycerate = (2R)-3-phosphoglycerate [RHEA:15901]
  Function: Catalyzes the interconversion of 2-phosphoglycerate and 3-phosphoglycerate.
  Evidence for the pathway: by sequence model
Step 3 of 5: 2,3-bisphosphoglycerate-dependent phosphoglycerate mutase 2, gene gpmA2 (Nmul_A1121), UniProt Q2Y9Z7, EC 5.4.2.11
  (2R)-2-phosphoglycerate = (2R)-3-phosphoglycerate [RHEA:15901]
  Function: Catalyzes the interconversion of 2-phosphoglycerate and 3-phosphoglycerate.
  Evidence for the pathway: by sequence model
Step 4 of 5: Enolase, gene eno (Nmul_A1228), UniProt Q2Y9P0, EC 4.2.1.11
  (2R)-2-phosphoglycerate = phosphoenolpyruvate + H2O [RHEA:10164]
  Cofactors: Mg(2+)
  Location: Cytoplasm. Secreted. Cell surface
  Evidence for the pathway: by sequence model

Pathway: glycolysis (carbohydrate degradation) in Nitrosospira multiformis (strain ATCC 25196 / NCIMB 11849 / C 71).
